DMK-7 (cpd25803) in ModelSEED biochemistry

formula C45H62O2, charge 0, mass 634.0; SMILES CC(C)=CCC/C(C)=C/CC/C(C)=C/CC/C(C)=C/CC/C(C)=C/CC/C(C)=C/CC/C(C)=C/CC1=CC(=O)c2ccccc2C1=O; InChIKey GJIGVPBRJFOUGD-SSQLMYNASA-N

Synonyms: 2-demethylmenaquinone-7; demethylmenaquinone-7

MetaCyc CPD-9731

Formed in:
- Acceptor + DMKH2-7 <=> DMK-7 + Donor-H2 (rxn21450)
Consumed in:
- S-Adenosyl-L-methionine + DMK-7 <=> S-Adenosyl-homocysteine + H+ + Menaquinone 7 (rxn21180, EC 2.1.1.163)
- NADPH + H+ + DMK-7 <=> NADP + DMKH2-7 (rxn36798, EC 1.6.5.2)
- NADH + H+ + DMK-7 <=> NAD + DMKH2-7 (rxn36799, EC 1.6.5.2)